Curated chemical-gene interactions, Comparative Toxicogenomics Database (part 3 of 3)
Organism: Rattus norvegicus

- the compound inhibits the reaction [[Cholesterol co-treated with Cholic Acid] results in decreased lipid homeostasis], in Liver (PMID 30273964)
- the compound inhibits the reaction [[[Cholesterol co-treated with Cholic Acid] results in decreased lipid homeostasis] which results in increased abundance of Cholesterol], in Liver (PMID 30273964)
- the compound inhibits the reaction [[[Cholesterol co-treated with Cholic Acid] results in decreased lipid homeostasis] which results in increased abundance of Triglycerides], in Liver (PMID 30273964)
- the compound inhibits the reaction [Dietary Fats results in decreased lipid homeostasis], in Plasma (PMID 26616219)
- the compound inhibits the reaction [[Dietary Fats results in decreased lipid homeostasis] which results in increased abundance of Cholesterol, LDL], in Plasma (PMID 26616219)
- the compound results in increased lipid homeostasis, in Plasma (PMID 26616219)
- [the compound results in increased lipid homeostasis] which results in decreased abundance of Triglycerides, in Plasma (PMID 26616219)
- the compound inhibits the reaction [[Cholesterol co-treated with Cholic Acid] results in increased lipid oxidation], in Liver (PMID 30273964)
- the compound inhibits the reaction [[[Cholesterol co-treated with Cholic Acid] results in increased lipid oxidation] which results in increased abundance of Malondialdehyde], in Liver (PMID 30273964)
- the compound inhibits the reaction [Streptozocin results in increased lipid oxidation], in Eye (PMID 30657622)
- the compound inhibits the reaction [[Streptozocin results in increased lipid oxidation] which results in increased abundance of Thiobarbituric Acid Reactive Substances], in Eye (PMID 30657622)
- the compound affects maintenance of lens transparency, in Lens, Crystalline, Cells, Cultured (PMID 34890705)
- the compound inhibits the reaction [sodium arsenite results in increased membrane lipid catabolic process], in Aorta, Thoracic (PMID 19943121)
- the compound inhibits the reaction [sodium arsenite results in increased membrane lipid catabolic process], in Serum (PMID 19943121)
- the compound inhibits the reaction [Streptozocin results in increased membrane lipid catabolic process], in Heart (PMID 17589825)
- the compound results in increased mitochondrial DNA replication, in Heart, Heart Ventricles, Myocardium (PMID 21775390)
- the compound results in increased mitochondrial DNA replication, in Muscle, Skeletal (PMID 21775390)
- Quercetin inhibits the reaction [the compound results in increased mitochondrial DNA replication], in Heart, Heart Ventricles, Myocardium (PMID 21775390)
- Quercetin inhibits the reaction [the compound results in increased mitochondrial DNA replication], in Muscle, Skeletal (PMID 21775390)
- the compound results in decreased mitochondrion organization, in Muscles (PMID 27345130)
- coenzyme Q10 inhibits the reaction [the compound results in decreased mitochondrion organization], in Muscles (PMID 27345130)
- the compound inhibits the reaction [sodium arsenite results in increased NAD(P)H oxidase H2O2-forming activity], in Aorta (PMID 25218292)
- [Acetylcysteine co-treated with the compound] inhibits the reaction [sodium arsenite results in increased negative regulation of cell volume], in Erythrocytes (PMID 20946910)
- the compound inhibits the reaction [Streptozocin results in increased negative regulation of nitric oxide biosynthetic process], in Serum (PMID 30657622)
- the compound inhibits the reaction [[Oxygen deficiency co-treated with Blood Glucose deficiency] results in increased negative regulation of protein kinase B signaling], in Myocytes, Cardiac (PMID 24721408)
- the compound inhibits the reaction [Paraquat results in increased nitric oxide biosynthetic process], in Pulmonary Alveoli, Macrophages, Cells, Cultured (PMID 27883937)
- the compound inhibits the reaction [[Dietary Fats affects nitric oxide metabolic process] which results in increased abundance of Nitric Oxide], in Liver (PMID 32048413)
- the compound inhibits the reaction [[Dexamethasone affects phosphate ion homeostasis] which results in decreased abundance of Phosphates], in Serum (PMID 38971901)
- the compound inhibits the reaction [[Oxygen deficiency co-treated with Blood Glucose deficiency] results in increased positive regulation of apoptotic process], in Myocytes, Cardiac (PMID 24721408)
- the compound results in increased positive regulation of cell adhesion mediated by integrin, in Aorta, Muscle, Smooth, Vascular, Cells, Cultured (PMID 12500026)
- geranylgeraniol inhibits the reaction [the compound results in increased positive regulation of cell adhesion mediated by integrin], in Aorta, Muscle, Smooth, Vascular, Cells, Cultured (PMID 12500026)
- Mevalonic Acid inhibits the reaction [the compound results in increased positive regulation of cell adhesion mediated by integrin], in Aorta, Muscle, Smooth, Vascular, Cells, Cultured (PMID 12500026)
- the compound inhibits the reaction [Dietary Fats results in increased positive regulation of cell size], in Adipose Tissue, White (PMID 39577827)
- [Acetylcysteine co-treated with the compound] inhibits the reaction [sodium arsenite results in increased positive regulation of erythrocyte clearance], in Erythrocytes (PMID 20946910)
- the compound inhibits the reaction [sodium arsenite results in increased positive regulation of erythrocyte clearance], in Erythrocytes (PMID 20946910)
- [Acetylcysteine co-treated with the compound] inhibits the reaction [sodium arsenite results in increased positive regulation of Fas signaling pathway], in Erythrocytes (PMID 20946910)
- the compound results in decreased positive regulation of glucose import, in Hepatocytes, Cells, Cultured (PMID 26616219)
- Dietary Fats promotes the reaction [the compound results in decreased positive regulation of glucose import], in Hepatocytes, Cells, Cultured (PMID 26616219)
- the compound promotes the reaction [Dietary Fats results in decreased positive regulation of multicellular organism growth] (PMID 26616219)
- [Acetylcysteine co-treated with the compound] inhibits the reaction [sodium arsenite results in decreased positive regulation of phospholipid scramblase activity], in Erythrocytes (PMID 20946910)
- [Acetylcysteine co-treated with the compound] inhibits the reaction [sodium arsenite results in decreased positive regulation of phospholipid translocation], in Erythrocytes (PMID 20946910)
- [Acetylcysteine co-treated with the compound] inhibits the reaction [sodium arsenite results in increased positive regulation of reactive oxygen species biosynthetic process], in Erythrocytes (PMID 20946910)
- the compound results in increased positive regulation of smooth muscle cell-matrix adhesion, in Aorta, Muscle, Smooth, Vascular, Cells, Cultured (PMID 12500026)
- geranylgeraniol inhibits the reaction [the compound results in increased positive regulation of smooth muscle cell-matrix adhesion], in Aorta, Muscle, Smooth, Vascular, Cells, Cultured (PMID 12500026)
- Mevalonic Acid inhibits the reaction [the compound results in increased positive regulation of smooth muscle cell-matrix adhesion], in Aorta, Muscle, Smooth, Vascular, Cells, Cultured (PMID 12500026)
- the compound inhibits the reaction [Nicotine affects positive regulation of superoxide anion generation], in Aorta, Thoracic, Endothelial Cells (PMID 20694523)
- the compound inhibits the reaction [sodium arsenite affects positive regulation of superoxide anion generation], in Aorta, Thoracic, Endothelial Cells (PMID 20694523)
- the compound inhibits the reaction [sodium arsenite affects positive regulation of superoxide anion generation], in Aorta, Thoracic (PMID 17658639, 19943121)
- the compound inhibits the reaction [Uric Acid affects positive regulation of superoxide anion generation], in Aorta, Thoracic (PMID 17658639)
- the compound inhibits the reaction [Nicotine inhibits the reaction [Acetylcholine inhibits the reaction [Phenylephrine affects positive regulation of vasoconstriction]]], in Aorta, Thoracic, Endothelial Cells (PMID 20694523)
- the compound inhibits the reaction [sodium arsenite inhibits the reaction [Acetylcholine inhibits the reaction [Phenylephrine affects positive regulation of vasoconstriction]]], in Aorta, Thoracic, Endothelial Cells (PMID 20694523)
- the compound inhibits the reaction [sodium arsenite inhibits the reaction [Acetylcholine inhibits the reaction [Phenylephrine affects positive regulation of vasoconstriction]]], in Aorta, Thoracic (PMID 17658639, 19943121)
- the compound inhibits the reaction [Uric Acid inhibits the reaction [Acetylcholine inhibits the reaction [Phenylephrine affects positive regulation of vasoconstriction]]], in Aorta, Thoracic (PMID 17658639)
- the compound results in decreased progesterone biosynthetic process, in Testis (PMID 29574565)
- the compound results in decreased progesterone biosynthetic process, in Adrenal Glands (PMID 29574565)
- the compound results in decreased progesterone biosynthetic process, in Brain (PMID 29574565)
- the compound results in decreased progesterone biosynthetic process, in Plasma (PMID 29574565)
- [Acetylcysteine co-treated with the compound] inhibits the reaction [[sodium arsenite results in increased abundance of 4-hydroxy-2-nonenal] which results in increased protein alkylation], in Erythrocytes (PMID 20946910)
- the compound inhibits the reaction [[Dietary Fats co-treated with Isoproterenol] results in decreased P-type sodium:potassium-exchanging transporter activity], in Heart (PMID 32329363)
- Acetylcysteine inhibits the reaction [the compound results in increased reactive oxygen species biosynthetic process], in Myocytes, Cardiac, Cell Line (PMID 21775390)
- Acetylcysteine inhibits the reaction [the compound results in increased reactive oxygen species biosynthetic process], in Muscle Fibers, Skeletal, Cell Line (PMID 21775390)
- [the compound co-treated with Quercetin] results in decreased reactive oxygen species biosynthetic process, in Heart, Heart Ventricles, Myocardium (PMID 21775390)
- the compound inhibits the reaction [Oxidopamine results in increased reactive oxygen species biosynthetic process], in Hippocampus (PMID 27647473)
- the compound inhibits the reaction [Oxidopamine results in increased reactive oxygen species biosynthetic process], in Neostriatum (PMID 27647473)
- the compound results in decreased reactive oxygen species biosynthetic process, in Heart, Heart Ventricles, Myocardium (PMID 21775390)
- the compound results in increased reactive oxygen species biosynthetic process, in Muscle, Skeletal (PMID 21775390)
- the compound results in increased reactive oxygen species biosynthetic process, in Myocytes, Cardiac, Cell Line (PMID 21775390)
- the compound results in increased reactive oxygen species biosynthetic process, in Muscle Fibers, Skeletal, Cell Line (PMID 21775390)
- PPARGC1A protein inhibits the reaction [the compound results in increased reactive oxygen species biosynthetic process], in Muscle Fibers, Skeletal, Cell Line (PMID 21775390)
- Quercetin inhibits the reaction [the compound results in increased reactive oxygen species biosynthetic process], in Muscle, Skeletal (PMID 21775390)
- the compound inhibits the reaction [sodium arsenite results in increased reactive oxygen species metabolic process], in Aorta (PMID 25218292)
- the compound inhibits the reaction [sodium arsenite affects regulation of blood pressure], in Heart (PMID 25218292)
- the compound results in decreased regulation of blood pressure, in Cardiovascular System (PMID 18214729)
- the compound inhibits the reaction [[Dietary Fats co-treated with Ergocalciferols] affects regulation of lipid metabolic process], in Blood, Serum (PMID 38213245)
- the compound inhibits the reaction [Doxorubicin affects regulation of mitochondrial membrane potential], in Myocytes, Cardiac, Cell Line (PMID 21775390)
- the compound inhibits the reaction [Oxidopamine affects regulation of mitochondrial membrane potential], in Cerebral Cortex (PMID 27647473)
- [Acetylcysteine co-treated with the compound] inhibits the reaction [sodium arsenite results in decreased regulation of plasma membrane sterol distribution], in Erythrocytes (PMID 20946910)
- [Acetylcysteine co-treated with the compound] inhibits the reaction [[sodium arsenite results in decreased regulation of plasma membrane sterol distribution] which results in increased abundance of Cholesterol], in Erythrocytes (PMID 20946910)
- the compound inhibits the reaction [sodium arsenite results in decreased regulation of plasma membrane sterol distribution], in Erythrocytes (PMID 20946910)
- the compound inhibits the reaction [[sodium arsenite results in decreased regulation of plasma membrane sterol distribution] which results in increased abundance of Cholesterol], in Erythrocytes (PMID 20946910)
- the compound inhibits the reaction [sodium arsenite affects the reaction [Acetylcholine results in increased relaxation of vascular associated smooth muscle]], in Aorta, Thoracic (PMID 25058445)
- the compound inhibits the reaction [AGT protein results in increased response to oxidative stress], in Mesenteric Arteries (PMID 19451411)
- the compound inhibits the reaction [Methionine results in increased response to oxidative stress], in Endothelium, Vascular (PMID 16841179)
- the compound inhibits the reaction [Streptozocin results in increased response to oxidative stress], in Endothelium, Vascular (PMID 16841179)
- the compound inhibits the reaction [Streptozocin results in increased response to oxidative stress], in Heart (PMID 17589825)
- the compound results in decreased response to oxidative stress, in Brain (PMID 18214729)
- the compound results in decreased response to sodium arsenite, in Aorta, Thoracic, Endothelial Cells (PMID 19943121)
- the compound results in decreased response to sodium arsenite, in Aorta, Thoracic (PMID 17658639, 19943121)
- the compound results in decreased response to sodium arsenite, in Serum (PMID 19943121)
- Glyburide inhibits the reaction [the compound results in decreased response to sodium arsenite], in Aorta, Thoracic (PMID 17658639)
- [Dietary Fats results in increased response to xenobiotic stimulus] which results in increased susceptibility to the compound, in Hepatocytes, Cells, Cultured (PMID 26616219)
- [the compound results in decreased steroid biosynthetic process] which results in decreased abundance of 17-alpha-Hydroxypregnenolone, in Testis (PMID 29574565)
- [the compound results in decreased steroid biosynthetic process] which results in decreased abundance of 17-alpha-Hydroxypregnenolone, in Adrenal Glands (PMID 29574565)
- [the compound results in decreased steroid biosynthetic process] which results in decreased abundance of 17-alpha-Hydroxyprogesterone, in Testis (PMID 29574565)
- [the compound results in decreased steroid biosynthetic process] which results in decreased abundance of 17-alpha-Hydroxyprogesterone, in Adrenal Glands (PMID 29574565)
- [the compound results in decreased steroid biosynthetic process] which results in decreased abundance of 17-alpha-Hydroxyprogesterone, in Plasma (PMID 29574565)
- [the compound results in decreased steroid biosynthetic process] which results in decreased abundance of Aldosterone, in Adrenal Glands (PMID 29574565)
- [the compound results in decreased steroid biosynthetic process] which results in decreased abundance of Androstenediol, in Adrenal Glands (PMID 29574565)
- [the compound results in decreased steroid biosynthetic process] which results in decreased abundance of Androstenediol, in Brain (PMID 29574565)
- [the compound results in decreased steroid biosynthetic process] which results in decreased abundance of Androstenedione, in Adrenal Glands (PMID 29574565)
- [the compound results in decreased steroid biosynthetic process] which results in decreased abundance of Androstenedione, in Testis (PMID 29574565)
- [the compound results in decreased steroid biosynthetic process] which results in decreased abundance of Androstenedione, in Plasma (PMID 29574565)
- [the compound results in decreased steroid biosynthetic process] which results in decreased abundance of boldenone, in Testis (PMID 29574565)
- [the compound results in decreased steroid biosynthetic process] which results in decreased abundance of boldenone, in Adrenal Glands (PMID 29574565)
- [the compound results in decreased steroid biosynthetic process] which results in decreased abundance of Cortodoxone, in Testis (PMID 29574565)
- [the compound results in decreased steroid biosynthetic process] which results in decreased abundance of Dehydroepiandrosterone, in Adrenal Glands (PMID 29574565)
- [the compound results in decreased steroid biosynthetic process] which results in decreased abundance of Dehydroepiandrosterone, in Brain (PMID 29574565)
- [the compound results in decreased steroid biosynthetic process] which results in decreased abundance of Desoxycorticosterone, in Testis (PMID 29574565)
- [the compound results in decreased steroid biosynthetic process] which results in decreased abundance of Desoxycorticosterone, in Adrenal Glands (PMID 29574565)
- [the compound results in decreased steroid biosynthetic process] which results in decreased abundance of Hydrocortisone, in Adrenal Glands (PMID 29574565)
- [the compound results in decreased steroid biosynthetic process] which results in decreased abundance of Pregnenolone, in Testis (PMID 29574565)
- [the compound results in decreased steroid biosynthetic process] which results in decreased abundance of Pregnenolone, in Adrenal Glands (PMID 29574565)
- [the compound results in decreased steroid biosynthetic process] which results in decreased abundance of Progesterone, in Testis (PMID 29574565)
- [the compound results in decreased steroid biosynthetic process] which results in decreased abundance of Progesterone, in Adrenal Glands (PMID 29574565)
- [the compound results in decreased steroid biosynthetic process] which results in decreased abundance of Testosterone, in Testis (PMID 29574565)
- [the compound results in decreased steroid biosynthetic process] which results in decreased abundance of Testosterone, in Adrenal Glands (PMID 29574565)
- [the compound results in decreased steroid biosynthetic process] which results in decreased abundance of Testosterone, in Plasma (PMID 29574565)
- [the compound results in decreased steroid biosynthetic process] which results in decreased abundance of Testosterone, in Brain (PMID 29574565)
- [the compound results in decreased steroid biosynthetic process] which results in increased abundance of Desoxycorticosterone, in Brain (PMID 29574565)
- the compound inhibits the reaction [sodium arsenite results in decreased superoxide dismutase activity], in Aorta (PMID 25218292)
- the compound results in decreased testosterone biosynthetic process, in Testis (PMID 29574565)
- the compound results in decreased testosterone biosynthetic process, in Brain (PMID 29574565)
- the compound results in decreased testosterone biosynthetic process, in Plasma (PMID 29574565)
- the compound results in decreased testosterone biosynthetic process, in Adrenal Glands (PMID 29574565)
- the compound inhibits the reaction [sodium arsenite results in increased triglyceride biosynthetic process], in Serum (PMID 25218292)
- the compound results in decreased triglyceride biosynthetic process, in Serum (PMID 25218292)
- the compound inhibits the reaction [Nicotine affects triglyceride homeostasis], in Serum (PMID 20694523)
- the compound inhibits the reaction [sodium arsenite affects triglyceride homeostasis], in Serum (PMID 20694523)
- the compound inhibits the reaction [[[Dietary Fats co-treated with Isoproterenol] affects triglyceride metabolic process] which results in increased abundance of Triglycerides], in Serum (PMID 32329363)
- the compound inhibits the reaction [[Dietary Fats results in increased triglyceride metabolic process] which results in increased abundance of Triglycerides], in Adipose Tissue, White (PMID 39577827)
- the compound inhibits the reaction [[[Fructose co-treated with Dietary Fats] affects triglyceride metabolic process] which results in increased abundance of Triglycerides], in Plasma (PMID 32259528)
- the compound inhibits the reaction [[[Fructose co-treated with Dietary Fats] affects triglyceride metabolic process] which results in increased abundance of Triglycerides], in Kidney (PMID 32259528)
- [dapagliflozin co-treated with the compound] inhibits the reaction [[[Dietary Fats co-treated with Fructose] affects triglyceride metabolic process] which results in increased abundance of Triglycerides], in Plasma (PMID 34939712)
- [dapagliflozin co-treated with the compound] inhibits the reaction [[[Fructose co-treated with Dietary Fats] affects triglyceride metabolic process] which results in increased abundance of Triglycerides], in Plasma (PMID 32259528)
- [dapagliflozin co-treated with the compound] inhibits the reaction [[[Fructose co-treated with Dietary Fats] affects triglyceride metabolic process] which results in increased abundance of Triglycerides], in Liver (PMID 32259528)
- the compound affects the reaction [Sildenafil Citrate results in increased vasodilation], in Aorta (PMID 15363994)
- the compound inhibits the reaction [sodium arsenite inhibits the reaction [Acetylcholine affects vasodilation]], in Aorta, Thoracic, Endothelial Cells (PMID 19943121)
- the compound inhibits the reaction [sodium arsenite inhibits the reaction [Acetylcholine affects vasodilation]], in Aorta, Thoracic (PMID 17658639)
- the compound inhibits the reaction [Uric Acid inhibits the reaction [Acetylcholine affects vasodilation]], in Aorta, Thoracic (PMID 17658639)
- the compound results in decreased xenobiotic transmembrane transport, in Hepatocytes, Cells, Cultured (PMID 24502637)
- [the compound results in decreased xenobiotic transmembrane transport] which results in increased uptake of Cyclosporine, in Hepatocytes, Cells, Cultured (PMID 24502637)

Compound: Atorvastatin (MeSH D000069059)
